Pathway figure: Transgenic Mouse Models for Alcohol Metabolism, Toxicity and Cancer
Paper: Transgenic Mouse Models for Alcohol Metabolism, Toxicity and Cancer. Claire Heit, et al. Adv Exp Med Biol. ;815:375-387. PMC4323349, F1
Automatic matches of the figure's words to Homo sapiens gene names (unchecked): GCLC, GCLM, CAT, CYP2E1, ALDH2

Caption: Ethanol (EtOH) is subject to metabolism by catalase (CAT), cytochrome P450 isoform 2E1 (CYP2E1) and alcohol dehydrogenase (ADH). Acetaldehyde is metabolized by aldehyde dehydrogenase (ALDH) isoforms 1A1, 1B1 and 2. In the glutathione (GSH) pathway, glutamate cysteine ligase (GCL), which includes two subunits the catalytic subunit (GCLC) and the modifier subunit (GCLM), catalyzes the synthesis of γ-glutamylcysteine (γ-GC). γ-GC is then coupled to glycine by glutathione synthetase (GSS) to form GSH. During oxidative processes, reactive oxygen species (ROS) form which can cause lipid peroxidation. ROS can be reduced by GSH, in the process forming GSSG, the oxidized form.
